Interleukin-18 receptor-ligand complex
Organism: Homo sapiens
Complex Portal accession: CPX-10041
Also called: IL1F4-IL18R1-IL18RAP; IGIF-IL1RRP-IL1R7
Assembly: Heterotrimer

Proinflammatory cytokine-receptor complex which strongly augments IFNG production (P01579) in synergy with IL12 (CPX-381) from T helper-1 and natural killer cells. Synthesised as a biological inactive precursor upon exposure to intracellular pathogens, proIL18 is stored in the cytoplasm until cleavage by inflammasome-mediated CASP1 (P29466), CASP4 (P49662) or CASP5 (P51878), when it is secreted extracellularly. Mature IL18 initiates signalling by binding IL18R1 and IL18RAP in a step-wise fashion at the immunocyte plasma membrane. Complex formation and heterodimerization of the receptors' Toll/IL-1 receptor domains triggers recruitment of MyD88(Q99836), which initiates downstream signalling through phosphorylation of IRAKs,TRAF6 (Q9Y4K3), and NFKB (P19838) activation. IL18 is tightly regulated at the gene level by CASP1 and at the protein level by IL18BP (O95998), and over-expression of IL18 is associated with several autoimmune diseases including, rheumatoid arthritis, Crohn's diseases and systemic lupus erythematosus.

Properties: Complete complex is formed in two steps where IL18R1 first curls around IL18's beta-trefoil fold, interacting at two IL18 sites (Site I and Site II), after which immunoglobulin-like domains D2 and D3 of IL18RAP bind to the pre-formed IL18-IL18R1 binary complex. An N-linked oligosaccharide chain at Asn-297 of IL18R1 is thought to contribute to the binding affinity between the two receptors.

Gene Ontology: interleukin-18 receptor activity (GO:0042008); interleukin-18 receptor complex (GO:0045092); defense response to Gram-positive bacterium (GO:0050830); cellular response to lipopolysaccharide (GO:0071222); T-helper 1 cell differentiation (GO:0045063); positive regulation of type II interferon production (GO:0032729)

Components:
IL18RAP (Interleukin-18 receptor accessory protein, UniProt O95256), 1 copy
IL18R1 (Interleukin-18 receptor 1, UniProt Q13478), 1 copy
IL18 (Interleukin-18, UniProt Q14116), 1 copy

Reactome: R-HSA-8848398
PDB structures: 4R6U, 3WO3
Evidence: physical interaction evidence used in manual assertion (ECO:0000353); wwpdb:3WO4
References: PMID 24115947, PMID 25500532, PMID 35398099, PMID 37993714